Relations of Homo sapiens GOLM2 in Comparative Toxicogenomics Database, through Pathway Commons
Gene-to-gene relations here were derived automatically, often by joining two papers through a shared chemical. They need not mean that one gene acts on the other.

GOLM2 has its state changed by CXCL8 [PMID 25435355, 28238931]; HSPA1A [PMID 25435355, 31730894].
GOLM2 is affected by (+)-catechin [PMID 24763279]; 17beta-hydroxy-17-methylestra-4,9,11-trien-3-one [PMID 17010196]; 2-methylcholine [PMID 21179406]; FR900359 [PMID 37730182]; N(alpha)-methyl-L-tryptophan [PMID 31054353]; aristolochic acid A [PMID 33212167]; benzo[a]pyrene [PMID 25435355]; bisphenol A [PMID 31601247]; butanal [PMID 26079696]; caffeine [PMID 35688186]; copper(II) sulfate [PMID 19549813]; cyclosporin A [PMID 27989131]; doxorubicin [PMID 29803840]; hydralazine [PMID 17183730]; hydrogen peroxide [PMID 18951874]; ivermectin [PMID 32959892]; perfluorooctane-1-sulfonic acid [PMID 27153767]; polychlorobiphenyl [PMID 21334430]; trichostatin A [PMID 28542535]; valproic acid [PMID 17183730, 23179753, 27188386, 29154799].